hsa-miR-331-5p
Homo sapiens, DIANA-TarBase

Experimentally supported targets (70):
- ACADM (acyl-CoA dehydrogenase medium chain)
- ACSM3 (acyl-CoA synthetase medium chain family member 3)
- AGPAT5 (1-acylglycerol-3-phosphate O-acyltransferase 5)
- AREL1 (apoptosis resistant E3 ubiquitin protein ligase 1)
- ATG16L1 (autophagy related 16 like 1)
- ATG2B (autophagy related 2B)
- ATM (ATM serine/threonine kinase)
- CCN1 (cellular communication network factor 1)
- CCND2 (cyclin D2)
- CDKN1A (cyclin dependent kinase inhibitor 1A)
- CDKN2C (cyclin dependent kinase inhibitor 2C)
- CHD7 (chromodomain helicase DNA binding protein 7)
- CNIH1 (cornichon family member 1)
- COL3A1 (collagen type III alpha 1 chain)
- DAB2 (DAB adaptor protein 2)
- DPM1 (dolichyl-phosphate mannosyltransferase subunit 1, catalytic)
- DUSP1 (dual specificity phosphatase 1)
- EPC1 (enhancer of polycomb 1)
- FGF2 (fibroblast growth factor 2)
- FNIP1 (folliculin interacting protein 1)
- GADD45A (growth arrest and DNA damage inducible alpha)
- GALNT6 (polypeptide N-acetylgalactosaminyltransferase 6)
- GNPTAB (N-acetylglucosamine-1-phosphate transferase subunits alpha and beta)
- GPATCH2L (G-patch domain containing 2 like)
- GREM1 (gremlin 1, DAN family BMP antagonist)
- GTF3C3 (general transcription factor IIIC subunit 3)
- HLA-DQA1 (major histocompatibility complex, class II, DQ alpha 1)
- IARS1 (isoleucyl-tRNA synthetase 1)
- IPO7 (importin 7)
- IRF4 (interferon regulatory factor 4)
- ITGB8 (integrin subunit beta 8)
- KDM3B (lysine demethylase 3B)
- LYSMD3 (LysM domain containing 3)
- MAP1B (microtubule associated protein 1B)
- MAPK14 (mitogen-activated protein kinase 14)
- MDM2 (MDM2 proto-oncogene)
- MEPCE (methylphosphate capping enzyme)
- MFAP3 (microfibril associated protein 3)
- MYLIP (myosin regulatory light chain interacting protein)
- N4BP2L2 (NEDD4 binding protein 2 like 2)
- NIPA1 (NIPA magnesium transporter 1)
- PAFAH1B2 (platelet activating factor acetylhydrolase 1b catalytic subunit 2)
- PDCL (phosducin like)
- PFKP (phosphofructokinase, platelet)
- PKIG (cAMP-dependent protein kinase inhibitor gamma)
- PRDM1 (PR/SET domain 1)
- PRPF8 (pre-mRNA processing factor 8)
- PSAP (prosaposin)
- QSER1 (glutamine and serine rich 1)
- RAB3GAP2 (RAB3 GTPase activating non-catalytic protein subunit 2)
- RHOA (ras homolog family member A)
- SLC25A32 (solute carrier family 25 member 32)
- SLC2A3 (solute carrier family 2 member 3)
- SLC30A1 (solute carrier family 30 member 1)
- SLC38A2 (solute carrier family 38 member 2)
- SLC7A11 (solute carrier family 7 member 11)
- SLIT2 (slit guidance ligand 2)
- SPRING1 (SREBF pathway regulator in golgi 1)
- STAG1 (STAG1 cohesin complex component)
- STXBP5 (syntaxin binding protein 5)
- TET3 (tet methylcytosine dioxygenase 3)
- TMBIM6 (transmembrane BAX inhibitor motif containing 6)
- TNFRSF8 (TNF receptor superfamily member 8)
- TNRC6A (trinucleotide repeat containing adaptor 6A)
- TXNRD1 (thioredoxin reductase 1)
- TYW3 (tRNA-yW synthesizing protein 3 homolog)
- USP16 (ubiquitin specific peptidase 16)
- VAMP8 (vesicle associated membrane protein 8)
- WASL (WASP like actin nucleation promoting factor)
- ZCCHC9 (zinc finger CCHC-type containing 9)
